Organism: Homo sapiens

Subunits
Lysine-specific histone demethylase 1A (KDM1A, UniProt O60341), EC 1.-.-.-. Histone demethylase that demethylates both 'Lys-4' (H3K4me) and 'Lys-9' (H3K9me) of histone H3, thereby acting as a coactivator or a corepressor, depending on the context. Acts by oxidizing the substrate by FAD to generate the corresponding imine that is subsequently hydrolyzed. Acts as a corepressor by mediating demethylation of H3K4me, a specific tag for epigenetic transcriptional activation. Demethylates both mono- (H3K4me1) and di-methylated (H3K4me2) H3K4me. May play a role in the repression of neuronal genes. Alone, it is unable to demethylate H3K4me on nucleosomes and requires the presence of RCOR1/CoREST to achieve such activity. Also acts as a coactivator of androgen receptor (ANDR)-dependent transcription, by being recruited to ANDR target genes and mediating demethylation of H3K9me, a specific tag for epigenetic transcriptional repression. The presence of PRKCB in ANDR-containing complexes, which mediates phosphorylation of 'Thr- 6' of histone H3 (H3T6ph), a specific tag that prevents demethylation H3K4me, prevents H3K4me demethylase activity of KDM1A. Demethylates di-methylated 'Lys-370' of p53/TP53 which prevents interaction of p53/TP53 with TP53BP1 and represses p53/TP53-mediated transcriptional activation. Demethylates and stabilizes the DNA methylase DNMT1. Required for gastrulation during embryogenesis
Chromodomain-helicase-DNA-binding protein 3 (CHD3, UniProt Q12873), EC 3.6.4.12. Component of the histone deacetylase NuRD complex which participates in the remodeling of chromatin by deacetylating histones. Required for anchoring centrosomal pericentrin in both interphase and mitosis, for spindle organization and centrosome integrity.
Chromodomain-helicase-DNA-binding protein 4 (CHD4, UniProt Q14839), EC 3.6.4.12. Component of the histone deacetylase NuRD complex which participates in the remodeling of chromatin by deacetylating histones.
Genetic suppressor element 1 (GSE1, UniProt Q14687)
General transcription factor II-I (GTF2I, UniProt P78347). Interacts with the basal transcription machinery by coordinating the formation of a multiprotein complex at the C-FOS promoter, and linking specific signal responsive activator complexes. Promotes the formation of stable high-order complexes of SRF and PHOX1 and interacts cooperatively with PHOX1 to promote serum-inducible transcription of a reporter gene deriven by the C-FOS serum response element (SRE). Acts as a coregulator for USF1 by binding independently two promoter elements, a pyrimidine-rich initiator (Inr) and an upstream E-box. Required for the formation of functional ARID3A DNA-binding complexes and for activation of immunoglobulin heavy-chain transcription upon B-lymphocyte activation.
Histone deacetylase 1 (HDAC1, UniProt Q13547), EC 3.5.1.98. Responsible for the deacetylation of lysine residues on the N-terminal part of the core histones (H2A, H2B, H3 and H4). Histone deacetylation gives a tag for epigenetic repression and plays an important role in transcriptional regulation, cell cycle progression and developmental events. Histone deacetylases act via the formation of large multiprotein complexes. Deacetylates SP proteins, SP1 and SP3, and regulates their function. Component of the BRG1-RB1-HDAC1 complex, which negatively regulates the CREST-mediated transcription in resting neurons. Upon calcium stimulation, HDAC1 is released from the complex and CREBBP is recruited, which facilitates transcriptional activation. Deacetylates TSHZ3 and regulates its transcriptional repressor activity. Deacetylates 'Lys-310' in RELA and thereby inhibits the transcriptional activity of NF-kappa-B. Deacetylates NR1D2 and abrogates the effect of KAT5-mediated relieving of NR1D2 transcription repression activity. Component of a RCOR/GFI/KDM1A/HDAC complex that suppresses, via histone deacetylase (HDAC) recruitment, a number of genes implicated in multilineage blood cell development. Involved in CIART-mediated transcriptional repression of the circadian transcriptional activator: CLOCK-ARNTL/BMAL1 heterodimer. Required for the transcriptional repression of circadian target genes, such as PER1, mediated by the large PER complex or CRY1 through histone deacetylation.
Histone deacetylase 2 (HDAC2, UniProt Q92769), EC 3.5.1.98. Forms transcriptional repressor complexes by associating with MAD, SIN3, YY1 and N-COR. Interacts in the late S-phase of DNA-replication with DNMT1 in the other transcriptional repressor complex composed of DNMT1, DMAP1, PCNA, CAF1. Deacetylates TSHZ3 and regulates its transcriptional repressor activity
SWI/SNF-related matrix-associated actin-dependent regulator of chromatin subfamily E member 1-related (HMG20B, UniProt Q9P0W2). Required for correct progression through G2 phase of the cell cycle and entry into mitosis. Required for RCOR1/CoREST mediated repression of neuronal specific gene promoters.
Metastasis-associated protein MTA1 (MTA1, UniProt Q13330). Transcriptional coregulator which can act as both a transcriptional corepressor and coactivator. As a part of the histone-deacetylase multiprotein complex (NuRD), regulates transcription of its targets by modifying the acetylation status of the target chromatin and cofactor accessibility to the target DNA. In conjunction with other components of NuRD, acts as a transcriptional corepressor of BRCA1, ESR1, TFF1 and CDKN1A. Acts as a transcriptional coactivator of BCAS3, PAX5 and SUMO2, independent of the NuRD complex. Stimulates the expression of WNT1 by inhibiting the expression of its transcriptional corepressor SIX3. Plays a role in the inflammatory responses, both as a target and as a component of the NF-kappa-B signaling and regulates a subset of proinflammatory cytokines such as IL1B, MIP2, and TNF. Regulates p53-dependent and -independent DNA repair processes following genotoxic stress. Regulates the stability and function of p53/TP53 by inhibiting its ubiquitination by COP1 and MDM2 thereby regulating the p53-dependent DNA repair. Plays an important role in tumorigenesis, tumor invasion, and metastasis. Involved in the epigenetic regulation of ESR1 expression in breast cancer in a TFAP2C, IFI16 and HDAC4/5/6-dependent manner. Plays a role in the regulation of the circadian clock and is essential for the generation and maintenance of circadian rhythms under constant light and for normal entrainment of behavior to light-dark (LD) cycles. Positively regulates the CLOCK-ARNTL/BMAL1 heterodimer mediated transcriptional activation of its own transcription and the transcription of CRY1. Regulates deacetylation of ARNTL/BMAL1 by regulating SIRT1 expression, resulting in derepressing CRY1-mediated transcription repression. Isoform Short binds to ESR1 and sequesters it in the cytoplasm and enhances its non-genomic responses.
Metastasis-associated protein MTA2 (MTA2, UniProt O94776). May be involved in the regulation of gene expression as repressor and activator. The repression might be related to covalent modification of histone proteins.
PHD finger protein 21A (PHF21A, UniProt Q96BD5). Component of the BHC complex, a corepressor complex that represses transcription of neuron-specific genes in non-neuronal cells. The BHC complex is recruited at RE1/NRSE sites by REST and acts by deacetylating and demethylating specific sites on histones, thereby acting as a chromatin modifier. In the BHC complex, it may act as a scaffold. Inhibits KDM1A-mediated demethylation of 'Lys-4' of histone H3 in vitro, suggesting a role in demethylation regulation.
Histone-binding protein RBBP4 (RBBP4, UniProt Q09028). Core histone-binding subunit that may target chromatin assembly factors, chromatin remodeling factors and histone deacetylases to their histone substrates in a manner that is regulated by nucleosomal DNA. Component of several complexes which regulate chromatin metabolism. These include the chromatin assembly factor 1 (CAF-1) complex, which is required for chromatin assembly following DNA replication and DNA repair; the core histone deacetylase (HDAC) complex, which promotes histone deacetylation and consequent transcriptional repression; the nucleosome remodeling and histone deacetylase complex (the NuRD complex), which promotes transcriptional repression by histone deacetylation and nucleosome remodeling; the PRC2/EED-EZH2 complex, which promotes repression of homeotic genes during development; and the NURF (nucleosome remodeling factor) complex.
Histone-binding protein RBBP7 (RBBP7, UniProt Q16576). Core histone-binding subunit that may target chromatin remodeling factors, histone acetyltransferases and histone deacetylases to their histone substrates in a manner that is regulated by nucleosomal DNA. Component of several complexes which regulate chromatin metabolism. These include the type B histone acetyltransferase (HAT) complex, which is required for chromatin assembly following DNA replication; the core histone deacetylase (HDAC) complex, which promotes histone deacetylation and consequent transcriptional repression; the nucleosome remodeling and histone deacetylase complex (the NuRD complex), which promotes transcriptional repression by histone deacetylation and nucleosome remodeling; and the PRC2/EED-EZH2 complex, which promotes repression of homeotic genes during development; and the NURF (nucleosome remodeling factor) complex.
REST corepressor 1 (RCOR1, UniProt Q9UKL0). Essential component of the BHC complex, a corepressor complex that represses transcription of neuron-specific genes in non-neuronal cells. The BHC complex is recruited at RE1/NRSE sites by REST and acts by deacetylating and demethylating specific sites on histones, thereby acting as a chromatin modifier. In the BHC complex, it serves as a molecular beacon for the recruitment of molecular machinery, including MeCP2 and SUV39H1, that imposes silencing across a chromosomal interval. Plays a central role in demethylation of Lys-4 of histone H3 by promoting demethylase activity of KDM1A on core histones and nucleosomal substrates. It also protects KDM1A from the proteasome. Component of a RCOR/GFI/KDM1A/HDAC complex that suppresses, via histone deacetylase (HDAC) recruitment, a number of genes implicated in multilineage blood cell development and controls hematopoietic differentiation.
Zinc finger MYM-type protein 2 (ZMYM2, UniProt Q9UBW7). May function as a transcription factor.
Zinc finger MYM-type protein 3 (ZMYM3, UniProt Q14202). Plays a role in the regulation of cell morphology and cytoskeletal organization.

Enzyme or complex: Anti-HDAC2 complex